Text mining of the figure suggests these Homo sapiens genes: PARP1, TDP1, TOP1, MRE11

Caption: Schematic representation of PARP1–TDP1 coupling for the repair of Top1–DNA covalent complexes. (1) The C-terminus domain of PARP1 binds the N-terminus regulatory domain of TDP1 (double-headed arrow). The PARP1–TDP1 molecular complex is shown as a black node. (2) PARP coupling with TDP1 stimulates (open arrow) the excision of Top1-DNA covalent complexes by the phosphodiesterase activity of TDP1 (jigsaw line) (3). The parallel pathway for Top1–DNA complex removal involves various endonucleases (4) including XPF-ERCC1, CtIP and Mre11. Graphical symbols for molecular interactions are derived from Kohn’s MIM conventions ().
Paper: PARP1–TDP1 coupling for the repair of topoisomerase I–induced DNA damage. Benu Brata Das, et al. Nucleic Acids Res. 2014 Apr;42(7):4435-4449. PMC3985661, F8
Pathway figure: Schematic representation of PARP1–TDP1 coupling for the repair of Top1–DNA covalent complexes
